Anomalies, Congenital cardiac conotruncal
Key event 1685, AOP-Wiki

Level of organisation: Individual

Part of:
- TBX1 inhibition leading to congenital cardiac conotruncal anomalies (AOP 304, as adverse outcome)